MNXR181851: aldehyde dehydrogenase [NAD(P)+]

Reaction: 16-triacontenal + NADP(+) + H2O = triacontanoate + NADPH
Not balanced or not checked.
EC numbers: 1.2.1.5 (aldehyde dehydrogenase [NAD(P)(+)])

The same reaction in each source database:
- ModelSEED rxn36537 (aldehyde dehydrogenase [NAD(P)+]; ALDEHYDE-DEHYDROGENASE-NADORNOP+-RXN.c.metaexp.CPD-7837_CPD-8467_NADP_NADPH; ALDH; aldehyde:NAD(P)+ oxidoreductase): H2O + NADP + 16-triacontenal = NADPH + melissate
